ARRB1/2 (Beta-Arrestin 1 and 2)
Signalling relations curated in SPIKE. Organism: Homo sapiens.
Members of arrestin/beta-arrestin protein family are thought to participate in agonist-mediated desensitization of G-protein-coupled receptors and cause specific dampening of cellular responses to stimuli such as hormones, neurotransmitters, or sensory signals

- Family with members: